Possible Homo sapiens genes, matched automatically to the figure's text: GCG, GLP1R, ZGLP1, CREB1, CREB3, CREB5, CREB3L1, CREB3L2, CREB3L3, CREB3L4, CREM, ATF1, ATF2, IRS2, MAPK10

Caption: Proposed model linking c‐Jun N‐terminal kinase 3 (JNK3) to glucagon‐like peptide‐1 (GLP‐1) receptor signaling competence and β‐cell protection. In β‐cells, GLP‐1 receptor (GLP‐1R) activation stimulates the canonical Gs–cyclic adenosine monophosphate (cAMP) pathway, resulting in cAMP response element‐binding protein (CREB) phosphorylation and insulin receptor substrate 2 (IRS2) induction, with downstream effects on incretin‐potentiated insulin secretion and protection against cytokine‐induced apoptosis. The proposed model suggests that JNK3 acts as a permissive regulator of this signaling system by maintaining GLP‐1R expression and supporting the intracellular signaling competence required for effective GLP‐1 action
Paper: c‐Jun N‐terminal kinase 3 as a permissive regulator of β‐cell incretin responsiveness. Yuji Yamazaki, et al. J Diabetes Investig. 2026 Jun;17(6). PMC13238542, F1
Pathway figure: Proposed model linking c‐Jun N‐terminal kinase 3 (JNK3) to glucagon‐like peptide‐1 (GLP‐1) receptor signaling competence and B‐cell protection
